C8y-C8y:*-*:C8x+C8y+O1a-C8x+C8y+O5x; N1x-N5x:*-*:C8y+C8y-C8y+C8y
KEGG reaction class RC02688 (atom-type changes at the reaction centre, the different atoms and the matched atoms)

[Substrate-product pairs]
* Xanthommatin / 5,12-Dihydroxanthommatin

[Reactions]
* 5,12-Dihydroxanthommatin + NAD+ <=> Xanthommatin + NADH + H+ (R03787)
